galactooligosaccharide degradation locus of Bifidobacterium adolescentis (PUL0212)
============================================================

Experimentally studied polysaccharide utilization locus (dbCAN-PUL).
Substrate: galactooligosaccharide
Direction: degradation
Organism: Bifidobacterium adolescentis
Genome: NC_008618.1, 2006567-2020309
Loci: BAD_RS08320- BAD_RS08355 (BAD_1581-BAD_1588)
Evidence: qRT-PCR
PMID: 25483279
CAZyme families: GH172,GH2
Paper: Diverse galactooligosaccharides consumption by bifidobacteria: implications of beta-galactosidase--LacS operon. 25483279, Biosci Biotechnol Biochem. 2015;79(4):664-72. doi: 10.1080/09168451.2014.987204. Epub 2014 Dec 6.

Galactooligosaccharides (GOS) possess prebiotic properties that specifically increase the number of bifidobacteria in the human intestine, thus giving health benefits to the host. Although the bifidogenic effect of GOS has been demonstrated in numerous studies, the utilization of GOS by specific bifidobacteria remains unclear. The goal of our study was to elucidate GOS consumption by specific bifidobacteria and gain insights into the mechanism. First, we examined GOS consumption by 14 bifidobacterial strains belonging to seven different species by comparing growth rate, carbohydrate consumption, and acid production. We then performed a transcription analysis in the case of one strong GOS consumer, Bifidobacterium adolescentis YIT 4011(T), to predict the operon contributing to GOS use. The study indicated the contribution of an operon consisted of LacS symporter and beta-galactosidase to bifidobacterial GOS consumption.

Genes in order:

BAD_RS08320, 1-3075 (-): transporter, TC 3.A.3.2.21
BAD_RS08325, 3431-6580 (+): CAZyme, GH2
BAD_RS08330, 6774-7616 (+): transporter, TC 9.B.36.1.3
BAD_RS08335, 7777-8808 (+): transcription factor, LacI,DBD-SUPERFAMILY + 0036955
BAD_RS08340, 9063-10370 (+): signal transduction protein, SBP_bac_1
BAD_RS08345, 10551-11486 (+): transporter, TC 3.A.1.1.18
BAD_RS08350, 11548-12426 (+): transporter, TC 3.A.1.1.39
BAD_RS08355, 12613-13743 (+): CAZyme, GH172